# NimR regulon

Organism: Aggregatibacter aphrophilus NJ8700
Source: RegPrecise 3
Regulator type: Transcription factor
Regulation mode: activator
Size: 5 genes in 1 operons
Method: comparative genomics reconstruction; positions are relative to the first gene's start codon

Regulated operons:
- nikK-nikL-nikM-nikQ-nikO. Site: ACTCTAAAGTCGCTTCAGATT at -61 (score 6). Genes: nikK (NT05HA_1176): Additional periplasmic component NikK of nickel ECF transporter; nikL (NT05HA_1175): Additional component NikL of nickel ECF transporter; nikM (NT05HA_1174): Substrate-specific component NikM of nickel ECF transporter; nikQ (NT05HA_1173): Transmembrane component NikQ of energizing module of nickel ECF transporter; nikO (NT05HA_1172): ATPase component NikO of energizing module of nickel ECF transporter.

Biological process: Nickel homeostasis
Effector: Nickel ion, (Ni2+)
Regulator family: MerR
Regulator locus tag: NT05HA_2207
Regulog: NimR - Pasteurellales
